pantetheine (Saccharomyces cerevisiae): relations recorded in KEGG
Pathway Commons derived these pairs by rule from the database's reactions. Any PMIDs belong to those reactions, and may not test the pair.

pantetheine is used to produce Phosphopantetheine.